Pathway figure: The proposed pathway of NLRP3 inflammasome activation in SW982 cells stimulated with LPS
Paper: Inhibition of Nrf2/HO-1 signaling leads to increased activation of the NLRP3 inflammasome in osteoarthritis. Zhuming Chen, et al. Arthritis Res Ther. 2019;21:300. PMC6929452, F10
Text mining of the figure suggests these Homo sapiens genes: HMOX1, NLRP3, IL1B, PYCARD, IL18
